Biosynthesis of sesbanimide C, sesbanimide F, sesbanimide E in Stappia indica

Organism: Stappia indica (NCBI taxon 538381)
Biosynthetic class: NRPS, Type I; PKS
Locus: CP046908.1, positions 4404390-4466149
Annotation: completeness complete, quality questionable.

Compounds
- sesbanimide C: SMILES CC1C(=C)COC1(C(C(CC2CC(=O)NC(=O)C2)O)OC)O; bioactivity: cytotoxic; structure evidence: NMR; Mass spectrometry; database ids npatlas:NPA018944
- sesbanimide F: SMILES C=C(COC(=O)CCCCC/C=C/C=C/C(=O)O)C(C)C(=O)C(OC)C(O)CC1CC(=O)NC(=O)C1; bioactivity: cytotoxic; structure evidence: NMR; Mass spectrometry; database ids npatlas:NPA033221
- sesbanimide E: SMILES C=C(CO)C(C)C(=O)C(OC)C(O)CC1CC(=O)NC(=O)C1; bioactivity: cytotoxic; structure evidence: NMR; Mass spectrometry; database ids npatlas:NPA033220

Genes, in cluster order
- GH266_20465 (QGZ36656.1; 321 aa, - strand): acyltransferase domain-containing protein. predicted role: biosynthetic; domain order PKS_AT
- GH266_20470 (QGZ36657.1; 274 aa, + strand): 4'-phosphopantetheinyl transferase superfamily protein. predicted role: biosynthetic, additional; domain order ACPS
- GH266_20475 (QGZ36658.1; 288 aa, - strand): metallophosphoesterase
- GH266_20480 (QGZ36659.1; 268 aa, + strand): FkbM family methyltransferase
- GH266_20485 (QGZ36660.1; 418 aa, + strand): cytochrome P450. predicted role: biosynthetic, additional; domains p450
- GH266_20490 (QGZ36661.1; 418 aa, + strand): 3-hydroxy-3-methylglutaryl-ACP synthase. predicted role: biosynthetic; domains Chal_sti_synt_N
- GH266_20495 (QGZ36662.1; 81 aa, + strand): acyl carrier protein. predicted role: biosynthetic, additional; domain order PP-binding
- GH266_20500 (QGZ36663.1; 406 aa, + strand): polyketide beta-ketoacyl:ACP synthase. predicted role: biosynthetic, additional; domain order PKS_KS(Iterative-KS)
- GH266_20505 (QGZ36664.1; 257 aa, + strand): enoyl-CoA hydratase/isomerase. predicted role: biosynthetic, additional; domain order ECH
- asnB (GH266_20510, QGZ36665.1; 669 aa, - strand): asparagine synthase (glutamine-hydrolyzing). predicted role: biosynthetic, additional; domains GATase_7, Asn_synthase; EC 6.3.5.4
- GH266_20515 (QGZ36666.1; 82 aa, - strand): acyl carrier protein. predicted role: biosynthetic, additional; domain order PP-binding
- GH266_20520 (QGZ36667.1; 545 aa, + strand): cyclic peptide export ABC transporter. predicted role: transport
- GH266_20525 (QGZ36668.1; 549 aa, + strand): cyclic peptide export ABC transporter. predicted role: transport
- fabD (GH266_20530, QGZ36669.1; 787 aa, + strand): ACP S-malonyltransferase. predicted role: biosynthetic; domain order PKS_AT; EC 2.3.1.39
- GH266_20535 (QGZ36670.1; 6896 aa, + strand): SDR family NAD(P)-dependent oxidoreductase. predicted role: biosynthetic; domain order PKS_KS(Trans-AT-KS) - PKS_DH2 - PKS_KR - ACP - PKS_KS(Trans-AT-KS) - Trans-AT_docking - PP-binding - PKS_KS(Trans-AT-KS) - PKS_KR - PKS_PP - PKS_KS(Trans-AT-KS) - PKS_PP - Trans-AT_docking - cMT - PKS_PP - PKS_KS(Trans-AT-KS) - Trans-AT_docking - ECH - ACP_beta - ACP_beta - PKS_KS(Trans-AT-KS) - Trans-AT_docking
- GH266_20540 (QGZ36671.1; 445 aa, + strand): SidA/IucD/PvdA family monooxygenase. predicted role: biosynthetic, additional; domains FMO-like, Pyr_redox_2
- GH266_20545 (QGZ36672.1; 6773 aa, + strand): amino acid adenylation domain-containing protein. predicted role: biosynthetic; domain order PP-binding - PKS_KS(Trans-AT-KS) - Trans-AT_docking - PKS_DH2 - PKS_KR - PKS_PP - PKS_KS(Trans-AT-KS) - Trans-AT_docking - PKS_DH2 - PP-binding - PKS_KS(Trans-AT-KS) - Trans-AT_docking - PKS_DH2 - PKS_PP - PKS_KS(Trans-AT-KS) - Trans-AT_docking - PKS_KR - PKS_PP - PKS_KS(Trans-AT-KS) - ACP - Condensation_LCL - AMP-binding - PP-binding - Thioesterase
- GH266_20550 (QGZ36673.1; 288 aa, + strand): prohibitin family protein
- GH266_20555 (QGZ36674.1; 458 aa, + strand): ABC transporter substrate-binding protein. predicted role: transport
- GH266_20560 (QGZ36675.1; 73 aa, + strand): hypothetical protein

References: doi:10.7164/antibiotics.51.64